# CDP-glucose
KEGG compound C00501
Also called: CDP-D-Glucose

Properties:
  Formula: C15H25N3O16P2
  Exact mass: 565.0710
  Mol weight: 565.32

Reactions:
  CTP + D-Glucose 1-phosphate <=> Diphosphate + CDP-glucose (R00956, EC 2.7.7.33)
  CDP-glucose <=> CDP-4-dehydro-6-deoxy-D-glucose + H2O (R02426, EC 4.2.1.45)

Pathways:
  Starch and sucrose metabolism (map00500)
  Amino sugar and nucleotide sugar metabolism (map00520)
  O-Antigen nucleotide sugar biosynthesis (map00541)
  Metabolic pathways (map01100)
  Biosynthesis of nucleotide sugars (map01250)

Modules:
  CDP-Tyv biosynthesis, Glc-1P => CDP-Par => CDP-Tyv (M01029)
  CDP-Abe biosynthesis, Glc-1P => CDP-Abe (M01030)
  CDP-Asc biosynthesis, Glc-1P => CDP-Asc (M01031)

Classification:
  Nucleotide sugars [br08020.html] > Monosaccharides vs nucleotides

Cross-references:
  PubChem: 3784
  ChEBI: 28942
  PDB-CCD: C5G[PDBj]
  J-GLOBAL: J631.153I
